Na+ Channel Mutation That Causes Both Brugada and Long-QT Syndrome Phenotypes: A Simulation Study of Mechanism (CellML model, repository Chaste/cellml)

Publication: PMID 11889015

This CellML model represents the wildtype epicardial cell. For more details on the curation status of this model please see this separate notes document.
ABSTRACT: BACKGROUND: Complex physiological interactions determine the functional consequences of gene abnormalities and make mechanistic interpretation of phenotypes extremely difficult. A recent example is a single mutation in the C terminus of the cardiac Na(+) channel, 1795insD. The mutation causes two distinct clinical syndromes, long QT (LQT) and Brugada, leading to life-threatening cardiac arrhythmias. Coexistence of these syndromes is seemingly paradoxical; LQT is associated with enhanced Na(+) channel function, and Brugada with reduced function. METHODS AND RESULTS: Using a computational approach, we demonstrate that the 1795insD mutation exerts variable effects depending on the myocardial substrate. We develop Markov models of the wild-type and 1795insD cardiac Na(+) channels. By incorporating the models into a virtual transgenic cell, we elucidate the mechanism by which 1795insD differentially disrupts cellular electrical behavior in epicardial and midmyocardial cell types. We provide a cellular mechanistic basis for the ECG abnormalities observed in patients carrying the 1795insD gene mutation. CONCLUSIONS: We demonstrate that the 1795insD mutation can cause both LQT and Brugada syndromes through interaction with the heterogeneous myocardium in a rate-dependent manner. The results highlight the complexity and multiplicity of genotype-phenotype relationships, and the usefulness of computational approaches in establishing a mechanistic link between genetic defects and functional abnormalities.
The original paper reference is cited below:
Na+ Channel Mutation That Causes Both Brugada and Long-QT Syndrome Phenotypes: A Simulation Study of Mechanism, Colleen E. Clancy and Yoram Rudy, 2002, Circulation , 105, 1208-1213. PubMed ID: 11889015

Component membrane
  values: V = -88.78 millivolt, R = 8314 joule per kilomole kelvin, T = 310 kelvin, F = 96485 coulomb per mole, Cm = 0.001 microF, stim_start = 3 second, stim_end = 9 second, stim_period = 1, stim_duration = 0.002 second, stim_amplitude = -50 microA per microF
  I_st = {stim_amplitude if time >= stim_start and time <= stim_end and time - stim_start - floor((time - stim_start) / stim_period) * stim_period <= stim_duration; otherwise 0}
  d(V)/dtime = (-1) / Cm * (i_Na + i_Ca_L + i_Ca_T + i_Kr + i_Ks + i_K_Na + i_K_ATP + i_to + i_K1 + i_Kp + i_NaCa + i_p_Ca + i_Na_b + i_Ca_b + i_NaK + i_ns_Ca + I_st)
  dVdt = (-1) / Cm * (i_Na + i_Ca_L + i_Ca_T + i_Kr + i_Ks + i_K_Na + i_K_ATP + i_to + i_K1 + i_Kp + i_NaCa + i_p_Ca + i_Na_b + i_Ca_b + i_NaK + i_ns_Ca + I_st)
Component fast_sodium_current
  values: g_Na = 23.5 milliS per microF
  i_Na = g_Na * P_O_Na * (V - E_Na)
  E_Na = R * T / F * ln(Nao / Nai)
Component Na_channel_states
  values: P_O_Na = 3.756e-13, P_C1 = 4.744e-10, P_C2 = 9.776e-08, P_C3 = 7.583e-06, P_IF = 8.147e-11, P_IC3 = 1.302e-06, P_IC2 = 1.679e-08, P_IM1 = 9.736e-12, P_IM2 = 6.187e-14
  d(P_C3)/dtime = (-(beta_3 + alpha_11)) * P_C3 + alpha_3 * P_IC3 + beta_11 * P_C2
  d(P_C2)/dtime = (-(beta_11 + beta_3 + alpha_12)) * P_C2 + alpha_11 * P_C3 + beta_12 * P_C1 + alpha_3 * P_IC2
  d(P_C1)/dtime = (-(beta_12 + alpha_13 + beta_3)) * P_C1 + alpha_12 * P_C2 + beta_13 * P_O_Na + alpha_3 * P_IF
  d(P_O_Na)/dtime = (-(alpha_2 + beta_13)) * P_O_Na + beta_2 * P_IF + alpha_13 * P_C1
  d(P_IF)/dtime = (-(beta_2 + alpha_3 + alpha_4 + beta_12)) * P_IF + beta_3 * P_C1 + beta_4 * P_IM1 + alpha_2 * P_O_Na + alpha_12 * P_IC2
  d(P_IC3)/dtime = (-(alpha_3 + alpha_11)) * P_IC3 + beta_3 * P_C3 + beta_11 * P_IC2
  d(P_IC2)/dtime = (-(alpha_3 + alpha_12 + beta_11)) * P_IC2 + beta_3 * P_C2 + beta_12 * P_IF + alpha_11 * P_IC3
  d(P_IM1)/dtime = (-(alpha_5 + beta_4)) * P_IM1 + beta_5 * P_IM2 + alpha_4 * P_IF
  d(P_IM2)/dtime = alpha_5 * P_IM1 - beta_5 * P_IM2
  alpha_11 = 3802 / (0.1027 * exp((-V) / 17) + 0.2 * exp((-V) / 150))
  alpha_12 = 3802 / (0.1027 * exp((-V) / 15) + 0.23 * exp((-V) / 150))
  alpha_13 = 3802 / (0.1027 * exp((-V) / 12) + 0.25 * exp((-V) / 150))
  beta_11 = 191.7 * exp((-V) / 20.3)
  beta_12 = 200 * exp((-(V - 5)) / 20.3)
  beta_13 = 220 * exp((-(V - 10)) / 20.3)
  alpha_2 = 9178 * exp(V / 29.68)
  beta_2 = alpha_13 * alpha_2 * alpha_3 / (beta_13 * beta_3)
  alpha_3 = 0.00037933 * exp((-V) / 7.7)
  beta_3 = 8.4 + 0.02 * V
  alpha_4 = alpha_2 / 100
  beta_4 = alpha_3
  alpha_5 = alpha_2 / 95000
  beta_5 = alpha_3 / 50
Component L_type_Ca_channel
  values: gamma_Nai = 0.75, gamma_Nao = 0.75, gamma_Ki = 0.75, gamma_Ko = 0.75, P_Ca = 0.00054 cm per second, P_Na = 6.75e-07 cm per second, P_K = 1.93e-07 cm per second, gamma_Cai = 1, gamma_Cao = 0.341
  I_CaCa = P_Ca * 2^2 * V * F^2 / (R * T) * (gamma_Cai * Cai * exp(2 * V * F / (R * T)) - gamma_Cao * Cao) / (exp(2 * V * F / (R * T)) - 1)
  I_CaNa = P_Na * 1^2 * V * F^2 / (R * T) * (gamma_Nai * Nai * exp(1 * V * F / (R * T)) - gamma_Nao * Nao) / (exp(1 * V * F / (R * T)) - 1)
  I_CaK = P_K * 1^2 * V * F^2 / (R * T) * (gamma_Ki * Ki * exp(1 * V * F / (R * T)) - gamma_Ko * Ko) / (exp(1 * V * F / (R * T)) - 1)
  i_CaCa = d * f * f_Ca * I_CaCa
  i_CaNa = d * f * f_Ca * I_CaNa
  i_CaK = d * f * f_Ca * I_CaK
  i_Ca_L = i_CaCa + i_CaK + i_CaNa
Component L_type_Ca_channel_d_gate
  values: d = 3.289e-06
  E0_d = V + 10
  d_infinity = 1 / (1 + exp((-E0_d) / 6.24))
  tau_d = {0.001 / (0.035 * 6.24) if abs(E0_d) < 1e-05; otherwise 0.001 * d_infinity * (1 - exp((-E0_d) / 6.24)) / (0.035 * E0_d)}
  alpha_d = d_infinity / tau_d
  beta_d = (1 - d_infinity) / tau_d
  d(d)/dtime = alpha_d * (1 - d) - beta_d * d
Component L_type_Ca_channel_f_gate
  values: f = 0.99975
  f_infinity = 1 / (1 + exp((V + 32) / 8)) + 0.6 / (1 + exp((50 - V) / 20))
  tau_f = 0.001 / (0.0197 * exp(-(0.0337 * (V + 10))^2) + 0.02)
  alpha_f = f_infinity / tau_f
  beta_f = (1 - f_infinity) / tau_f
  d(f)/dtime = alpha_f * (1 - f) - beta_f * f
Component L_type_Ca_channel_f_Ca_gate
  values: Km_Ca = 0.0006 millimolar
  f_Ca = 1 / (1 + Cai / Km_Ca)
Component T_type_Ca_channel
  values: g_CaT = 0.05 milliS per microF
  i_Ca_T = g_CaT * b * b * g * (V - E_Ca)
Component T_type_Ca_channel_b_gate
  values: b = 0.000983
  b_inf = 1 / (1 + exp((-(V + 14)) / 10.8))
  tau_b = 0.0037 + 0.0061 / (1 + exp((V + 25) / 4.5))
  d(b)/dtime = (b_inf - b) / tau_b
Component T_type_Ca_channel_g_gate
  values: g = 0.9942
  g_inf = 1 / (1 + exp((V + 60) / 5.6))
  tau_g = {(-0.000875) * V + 0.012 if V <= 0; otherwise 0.012}
  d(g)/dtime = (g_inf - g) / tau_g
Component rapid_delayed_rectifier_potassium_current
  i_Kr = g_Kr * P_O * (V - E_Kr)
  g_Kr = 0.0135 * Ko^0.59
  E_Kr = R * T / F * ln(Ko / Ki)
Component Kr_channel_states
  values: P_O = 1.104e-10, P_C1 = 3.4083e-08, P_C2 = 1.69e-08, P_C3 = 4.949e-06, P_I = 3.386e-11, alpha_in = 2172 per second, beta_in = 1077 per second
  d(P_C3)/dtime = beta * P_C2 - alpha * P_C3
  d(P_C2)/dtime = (-(beta + alpha_in)) * P_C2 + alpha * P_C3 + beta_in * P_C1
  d(P_C1)/dtime = (-(beta_in + alpha_alpha + alpha_alpha)) * P_C1 + alpha_in * P_C2 + beta_beta * P_O + mu * P_I
  d(P_O)/dtime = (-(beta_beta + beta_i)) * P_O + alpha_alpha * P_C1 + alpha_i * P_I
  d(P_I)/dtime = (-(mu + alpha_i)) * P_I + alpha_alpha * P_C1 + beta_i * P_O
  alpha = 55.5 * exp(0.0554715 * (V - 12))
  beta = 2.357 * exp((-0.036588) * V)
  alpha_alpha = 65.5 * exp(0.0554715 * (V - 36))
  beta_beta = 2.9357 * exp((-0.02158) * V)
  alpha_i = 439 * exp((-0.02352) * (V + 25)) * 4.5 / Ko
  beta_i = 656 * exp(0.000942 * V) * 4.5^0.3 / Ko^0.3
  mu = alpha_i * beta_beta * alpha_alpha / (alpha_alpha * beta_i)
Component slow_delayed_rectifier_potassium_current
  values: PNaK = 0.01833
  E_Ks = R * T / F * ln((Ko + PNaK * Nao) / (Ki + PNaK * Nai))
  g_Ks = 1.17 * 0.433 * (1 + 0.6 / (1 + (3.8e-05 / Cai)^1.4))
  i_Ks = g_Ks * xs1 * xs2 * (V - E_Ks)
Component slow_delayed_rectifier_potassium_current_xs1_gate
  values: xs1 = 0.00447
  xs1_infinity = 1 / (1 + exp((-(V - 1.5)) / 16.7))
  tau_xs1 = 0.001 / (7.19e-05 * (V + 30) / (1 - exp((-0.148) * (V + 30))) + 0.000131 * (V + 30) / (exp(0.0687 * (V + 30)) - 1))
  d(xs1)/dtime = (xs1_infinity - xs1) / tau_xs1
Component slow_delayed_rectifier_potassium_current_xs2_gate
  values: xs2 = 0.00447
  xs2_infinity = 1 / (1 + exp((-(V - 1.5)) / 16.7))
  tau_xs2 = 4 * 0.001 / (7.19e-05 * (V + 30) / (1 - exp((-0.148) * (V + 30))) + 0.000131 * (V + 30) / (exp(0.0687 * (V + 30)) - 1))
  d(xs2)/dtime = (xs2_infinity - xs2) / tau_xs2
Component time_independent_potassium_current
  g_K1 = 0.75 * sqrt(Ko / 5.4)
  E_K = R * T / F * ln(Ko / Ki)
  i_K1 = g_K1 * K1_infinity * (V - E_K)
Component time_independent_potassium_current_K1_gate
  alpha_K1 = 1020 / (1 + exp(0.2385 * (V - E_K - 59.215)))
  beta_K1 = 1000 * (0.49124 * exp(0.08032 * (V - E_K + 5.476)) + exp(0.06175 * (V - E_K - 594.31))) / (1 + exp((-0.5143) * (V - E_K + 4.753)))
  K1_infinity = alpha_K1 / (alpha_K1 + beta_K1)
Component plateau_potassium_current
  values: g_Kp = 0.00552 milliS per microF
  Kp = 1 / (1 + exp((7.488 - V) / 5.98))
  i_Kp = g_Kp * Kp * (V - E_K)
Component sodium_activated_potassium_current
  values: nKNa = 2.8, kdKNa = 66 millimolar
  g_K_Na = 0 * 0.12848
  pona = 0.85 / (1 + (kdKNa / Nai)^nKNa)
  pov = 0.8 - 0.65 / (1 + exp((V + 125) / 15))
  i_K_Na = g_K_Na * pona * pov * (V - E_K)
Component ATP_sensitive_potassium_current
  values: i_K_ATP_on = 1, nATP = 0.24, nicholsarea = 5e-05, ATPi = 3 millimolar, hATP = 2, kATP = 0.00025 millimolar
  g_K_ATP = i_K_ATP_on * 0.000193 / nicholsarea
  pATP = 1 / (1 + (ATPi / kATP)^hATP)
  GKbaraATP = g_K_ATP * pATP * (Ko / 4)^nATP
  i_K_ATP = GKbaraATP * (V - E_K)
Component transient_outward_current
  g_to = 1.1
  rvdv = exp(V / 100)
  i_to = g_to * zdv^3 * ydv * rvdv * (V - E_K)
Component transient_outward_current_zdv_gate
  values: zdv = 0.01167
  alpha_zdv = 10000 * exp((V - 40) / 25) / (1 + exp((V - 40) / 25))
  beta_zdv = 10000 * exp((-(V + 90)) / 25) / (1 + exp((-(V + 90)) / 25))
  tau_zdv = 1 / (alpha_zdv + beta_zdv)
  zdv_ss = alpha_zdv / (alpha_zdv + beta_zdv)
  d(zdv)/dtime = (zdv_ss - zdv) / tau_zdv
Component transient_outward_current_ydv_gate
  values: ydv = 0.99998
  alpha_ydv = 15 / (1 + exp((V + 60) / 5))
  beta_ydv = 100 * exp((V + 25) / 5) / (1 + exp((V + 25) / 5))
  tau_ydv = 1 / (alpha_ydv + beta_ydv)
  ydv_ss = alpha_ydv / (alpha_ydv + beta_ydv)
  d(ydv)/dtime = (ydv_ss - ydv) / tau_ydv
Component sarcolemmal_calcium_pump
  values: K_mpCa = 0.0005 millimolar, I_pCa = 1.15 microA per microF
  i_p_Ca = I_pCa * Cai / (K_mpCa + Cai)
Component sodium_background_current
  values: g_Nab = 0.004 milliS per microF
  i_Na_b = g_Nab * (V - E_Na)
Component calcium_background_current
  values: g_Cab = 0.003016 milliS per microF
  E_Ca = R * T / (2 * F) * ln(Cao / Cai)
  i_Ca_b = g_Cab * (V - E_Ca)
Component sodium_potassium_pump
  values: I_NaK = 2.25 microA per microF, K_mNai = 10 millimolar, K_mKo = 1.5 millimolar
  sigma = 1 / 7 * (exp(Nao / 67.3) - 1)
  f_NaK = 1 / (1 + 0.1245 * exp((-0.1) * V * F / (R * T)) + 0.0365 * sigma * exp((-V) * F / (R * T)))
  i_NaK = I_NaK * f_NaK * 1 / (1 + (K_mNai / Nai)^2) * Ko / (Ko + K_mKo)
Component non_specific_calcium_activated_current
  values: K_m_ns_Ca = 0.0012 millimolar
  P_ns_Ca = 0 * 1.75e-07
  I_ns_Na = P_ns_Ca * 1^2 * V * F^2 / (R * T) * (gamma_Nai * Nai * exp(1 * V * F / (R * T)) - gamma_Nao * Nao) / (exp(1 * V * F / (R * T)) - 1)
  I_ns_K = P_ns_Ca * 1^2 * V * F^2 / (R * T) * (gamma_Ki * Ki * exp(1 * V * F / (R * T)) - gamma_Ko * Ko) / (exp(1 * V * F / (R * T)) - 1)
  i_ns_Na = I_ns_Na * 1 / (1 + (K_m_ns_Ca / Cai)^3)
  i_ns_K = I_ns_K * 1 / (1 + (K_m_ns_Ca / Cai)^3)
  i_ns_Ca = i_ns_Na + i_ns_K
Component Na_Ca_exchanger
  values: c1 = 0.00025 microA per microF, c2 = 0.0001 millimolar, gamma = 0.15
  i_NaCa = c1 * exp((gamma - 1) * V * F / (R * T)) * (exp(V * F / (R * T)) * Nai^3 * Cao - Nao^3 * Cai) / (1 + c2 * exp((gamma - 1) * V * F / (R * T)) * (exp(V * F / (R * T)) * Nai^3 * Cao + Nao^3 * Cai))
Component calcium_dynamics
  values: G_rel_max = 60000 per second, G_rel_overload = 4000 per second, tau_tr = 0.18 second, K_mrel = 0.0008 millimolar, delta_Ca_ith = 0.00018 millimolar, CSQN_max = 10 millimolar, K_mCSQN = 0.8 millimolar, K_mup = 0.00092 millimolar, I_up = 8.75 millimolar per second, Ca_NSR_max = 15 millimolar, Cai = 0.000104 millimolar, Cao = 1.8 millimolar, Ca_JSR = 1.516 millimolar, Ca_NSR = 1.518 millimolar, K_mTn = 0.0005 millimolar, K_mCMDN = 0.00238 millimolar, Tn_max = 0.07 millimolar, CMDN_max = 0.05 millimolar, APtrack = 0, APtrack2 = 0, APtrack3 = 0, Cainfluxtrack = 0, OVRLDtrack = 0, OVRLDtrack2 = 0, OVRLDtrack3 = 0, CSQNthresh = 0.7 millimolar, Logicthresh = 0.98
  V_JSR = 0.0048 / 0.68 * V_myo
  V_NSR = 0.0552 / 0.68 * V_myo
  d(APtrack)/dtime = {100000 * (1 - APtrack) - 500 * APtrack if dVdt > 150000; otherwise (-500) * APtrack}
  d(APtrack2)/dtime = {100000 * (1 - APtrack2) - 500 * APtrack2 if APtrack < 0.2 and APtrack > 0.18; otherwise (-500) * APtrack2}
  d(APtrack3)/dtime = {100000 * (1 - APtrack3) - 500 * APtrack3 if APtrack < 0.2 and APtrack > 0.18; otherwise (-10) * APtrack3}
  d(Cainfluxtrack)/dtime = {(-A_cap) * (i_CaCa + i_Ca_T - i_NaCa + i_p_Ca + i_Ca_b) / (2 * V_myo * F) if APtrack > 0.2; 0 if APtrack2 > 0.01 and APtrack <= 0.2; otherwise (-500) * Cainfluxtrack}
  d(OVRLDtrack)/dtime = {50000 * (1 - OVRLDtrack) if 1 / (1 + K_mCSQN / Ca_NSR) > CSQNthresh and OVRLDtrack3 < 0.37 and APtrack3 < 0.37; otherwise (-500) * OVRLDtrack}
  d(OVRLDtrack2)/dtime = {50000 * (1 - OVRLDtrack2) if OVRLDtrack > Logicthresh and OVRLDtrack2 < Logicthresh; otherwise (-500) * OVRLDtrack2}
  d(OVRLDtrack3)/dtime = {50000 * (1 - OVRLDtrack3) if OVRLDtrack > Logicthresh and OVRLDtrack3 < Logicthresh; otherwise (-10) * OVRLDtrack3}
  G_rel = {G_rel_max * (Cainfluxtrack - delta_Ca_ith) / (K_mrel + Cainfluxtrack - delta_Ca_ith) * (1 - APtrack2) * APtrack2 if Cainfluxtrack > delta_Ca_ith; G_rel_overload * (1 - OVRLDtrack2) * OVRLDtrack2 if Cainfluxtrack <= delta_Ca_ith and OVRLDtrack2 > 0; otherwise 0}
  i_rel = G_rel * (Ca_JSR - Cai)
  i_up = I_up * Cai / (Cai + K_mup)
  K_leak = I_up / Ca_NSR_max
  i_leak = K_leak * Ca_NSR
  i_tr = (Ca_NSR - Ca_JSR) / tau_tr
  d(Ca_JSR)/dtime = 1 / (1 + CSQN_max * K_mCSQN / (K_mCSQN + Ca_JSR)^2) * (i_tr - i_rel)
  d(Ca_NSR)/dtime = (-i_tr) * V_JSR / V_NSR - i_leak + i_up
  d(Cai)/dtime = 1 / (1 + CMDN_max * K_mCMDN / (K_mCMDN + Cai)^2 + Tn_max * K_mTn / (K_mTn + Cai)^2) * ((-A_cap) * (i_CaCa + i_Ca_T - 2 * i_NaCa + i_p_Ca + i_Ca_b) / (2 * V_myo * F) + i_rel * V_JSR / V_myo + (i_leak - i_up) * V_NSR / V_myo)
Component ionic_concentrations
  values: Nai = 10.532 millimolar, Nao = 132 millimolar, Ki = 140.557 millimolar, Ko = 4.5 millimolar, A_cap = 1.434e-07 mm2, preplength = 0.001 mm, radius = 0.00011 mm
  volume = pi * preplength * radius^2
  V_myo = 0.68 * volume
  d(Nai)/dtime = (-0) * (i_Na + i_CaNa + i_Na_b + i_ns_Na + i_NaCa * 3 + i_NaK * 3) * A_cap / (V_myo * F)
  d(Ki)/dtime = (-0) * (i_CaK + i_Kr + i_Ks + i_K1 + i_Kp + i_K_Na + i_K_ATP + i_to + i_ns_K + (-i_NaK) * 2) * A_cap / (V_myo * F)